Organism: Bacillus amyloliquefaciens FZB42
Source: RegPrecise 3
Regulator type: RNA regulatory element
Size: 3 genes in 1 operons
Method: comparative genomics reconstruction; positions are relative to the first gene's start codon

Regulated operons:
- rplU-ysxB-rpmA. Element: ACCAATGCTACAACC... at -88 (score 56.8). Genes: rplU (RBAM_025010): LSU ribosomal protein L21p; ysxB (RBAM_025000): FIG139598: Potential ribosomal protein; rpmA (RBAM_024990): LSU ribosomal protein L27p.

Regulon: L21_leader regulon
Biological process: Ribosome biogenesis
Regulator family: RF00559
Regulog: L21_leader - Bacillales
